Curated chemical-gene interactions, Comparative Toxicogenomics Database
Organism: Mus musculus

The compound results in increased expression of protein:
- Atf3, Bax, Il1b, Il6, Tnf (PMID 35061333)

The compound results in decreased expression of protein:
- Aifm2, Bcl2, Gpx4 (PMID 35061333)

The compound results in increased cleavage of protein:
- Casp3 (PMID 35061333)

The compound results in increased expression of protein modified form:
- Parp1 (PMID 35061333)

Effects on cell and tissue processes:
- the compound results in increased glutathione metabolic process, in Lung (PMID 35061333)
- [the compound results in increased glutathione metabolic process] which results in decreased abundance of Glutathione, in Lung (PMID 35061333)
- the compound results in decreased iron ion homeostasis, in Lung (PMID 35061333)
- [the compound results in decreased iron ion homeostasis] which results in increased abundance of Iron, in Lung (PMID 35061333)
- the compound results in increased lipid oxidation, in Lung (PMID 35061333)
- [the compound results in increased lipid oxidation] which results in increased abundance of Malondialdehyde, in Lung (PMID 35061333)
- the compound results in increased negative regulation of superoxide dismutase activity, in Lung (PMID 35061333)
- the compound results in increased positive regulation of apoptotic process, in Lung (PMID 35061333)
- the compound results in increased positive regulation of ferroptosis, in Lung (PMID 35061333)
- the compound results in increased positive regulation of neutrophil extravasation, in Lung (PMID 35061333)
- the compound results in increased positive regulation of protein secretion, in Lung (PMID 35061333)

Compound: nickel monoxide (MeSH C028007)
